Organism: Pectobacterium atrosepticum (strain SCRI 1043 / ATCC BAA-672) (Erwinia carotovora subsp. atroseptica)

Sub-pathway: UDP-4-deoxy-4-formamido-beta-L-arabinose from UDP-alpha-D-glucuronate
Step 1 of 3: Bifunctional polymyxin resistance protein ArnA, gene arnA (ECA3144), UniProt Q6D2F1, EC 2.1.2.13, 1.1.1.305
  UDP-alpha-D-glucuronate + NAD(+) = UDP-beta-L-threo-pentopyranos-4-ulose + CO2 + NADH [RHEA:24702]
  UDP-4-amino-4-deoxy-beta-L-arabinose + (6R)-10-formyltetrahydrofolate = UDP-4-deoxy-4-formamido-beta-L-arabinose + (6S)-5,6,7,8-tetrahydrofolate + H(+) [RHEA:24706]
  Function: Bifunctional enzyme that catalyzes the oxidative decarboxylation of UDP-glucuronic acid (UDP-GlcUA) to UDP-4-keto-arabinose (UDP-Ara4O) and the addition of a formyl group to UDP-4-amino-4-deoxy-L-arabinose (UDP-L-Ara4N) to form UDP-L-4-formamido-arabinose (UDP-L-Ara4FN). The modified arabinose is attached to lipid A and is required for resistance to polymyxin and cationic antimicrobial peptides.
  Evidence for the pathway: by sequence model
Step 2 of 3: UDP-4-amino-4-deoxy-L-arabinose--oxoglutarate aminotransferase, gene arnB (ECA3146), UniProt Q6D2E9, EC 2.6.1.87
  UDP-4-amino-4-deoxy-beta-L-arabinose + 2-oxoglutarate = UDP-beta-L-threo-pentopyranos-4-ulose + L-glutamate [RHEA:24710]
  Cofactors: pyridoxal 5'-phosphate
  Evidence for the pathway: by sequence model
Step 3 of 3: Bifunctional polymyxin resistance protein ArnA, gene arnA (ECA3144), UniProt Q6D2F1, EC 2.1.2.13, 1.1.1.305
  UDP-alpha-D-glucuronate + NAD(+) = UDP-beta-L-threo-pentopyranos-4-ulose + CO2 + NADH [RHEA:24702]
  UDP-4-amino-4-deoxy-beta-L-arabinose + (6R)-10-formyltetrahydrofolate = UDP-4-deoxy-4-formamido-beta-L-arabinose + (6S)-5,6,7,8-tetrahydrofolate + H(+) [RHEA:24706]
  Evidence for the pathway: by sequence model

Pathway: UDP-4-deoxy-4-formamido-beta-L-arabinose biosynthesis (nucleotide-sugar biosynthesis) in Pectobacterium atrosepticum (strain SCRI 1043 / ATCC BAA-672) (Erwinia carotovora subsp. atroseptica).
